Kinetic measurements of one enzymatic reaction
Homo sapiens: xanthine oxidase (EC 1.17.3.2), XDH (P47989). Source: Xanthine oxidase from human liver: purification and characterization (PMID 3010873).
  forward direction; tissue liver; rate law Michaelis-Menten; pH 6.8, 37 °C; Km(6-Methylpurine) 0.00087 ± 0.00011 M, Vmax 1.15e-05 ± 5e-07 mol s^-1 g^-1

Reaction: H2O + O2 + 6-Methylpurine <-> H2O2 + 6-Methyl-7,9-dihydropurin-8-one (SABIO-RK)